BCP1 (SGD:S000002769)
Organism: Saccharomyces cerevisiae S288C
Type: Gene Ontology causal activity model

Annotated activities:
- BCP1 acts in protein export from nucleus [PMID 12912920]
- BCP1 acts in ribosomal large subunit export from nucleus [PMID 12912920]
Other statements:
- BCP1 (located in cytoplasm) [PMID 14562095]
- BCP1 (located in nucleus) [PMID 14562095]